Class: enzyme

Members:
calpain 1: CAPN1 (calpain 1)
calpain 2: CAPN2 (calpain 2)

Target family: C2: Calpain